MNXR114064: acetyl-CoA:deacetyl-MM17880 N-acetyltransferase

Reaction: acetyl-CoA + Deacetylepithienamycin F = Epithienamycin F + CoA
Mass and charge balanced.
Compounds:
- acetyl-CoA (MNXM1104266; chebi:57288), C23H34N7O17P3S, charge -4, SMILES CC(=O)SCCNC(=O)CCNC(=O)[C@H](O)C(C)(C)COP(=O)([O-])OP(=O)([O-])OC[C@H]1O[C@@H](N2C=NC3=C2N=CN=C3N)[C@H](O)[C@@H]1OP(=O)([O-])[O-]
- Deacetylepithienamycin F (MNXM148192; chebi:138872), C11H16N2O7S2, charge 0, SMILES C[C@H](OS(=O)(=O)O)[C@@H]1C(=O)N2C(C(=O)O)=C(SCCN)C[C@H]12
- Epithienamycin F (MNXM52378; chebi:81061), C13H18N2O8S2, charge 0, SMILES CC(=O)NCCSC1=C(C(=O)O)N2C(=O)[C@@H]([C@H](C)OS(=O)(=O)O)[C@H]2C1
- CoA (MNXM727276; chebi:57287), C21H32N7O16P3S, charge -4, SMILES CC(C)(COP(=O)([O-])OP(=O)([O-])OC[C@H]1O[C@@H](N2C=NC3=C2N=CN=C3N)[C@H](O)[C@@H]1OP(=O)([O-])[O-])[C@@H](O)C(=O)NCCC(=O)NCCS
EC numbers: 2.3.1.-

The same reaction in each source database:
- KEGG R10746 (acetyl-CoA:deacetyl-MM17880 N-acetyltransferase): Acetyl-CoA + Deacetylepithienamycin F <=> CoA + Epithienamycin F
- ModelSEED rxn40477 (acetyl-CoA:deacetyl-MM17880 N-acetyltransferase): Acetyl-CoA + Deacetyl MM 17880 = CoA + H+ + Epithienamycin F
